Our goal was to leverage our knowledge of carbene-catalyzed Michael reactions to produce an aldol-mediated desymmetrization of 1,3-diketones
Synthesis of Enantioenriched α,α-Disubstituted Cyclopentenes Catalyzed by N-Heterocyclic Carbenes. Eric M. Phillips, et al. Synthesis (Stuttg). ;4:687-690. PMC2981176, S3

Our goal was to leverage our knowledge of carbene-catalyzed Michael reactions to produce an aldol-mediated desymmetrization of 1,3-diketones. In the proposed reaction pathway, β-lactone formation would then regenerate the catalyst followed by a decarboxylation to form enantioenrinched cyclopentenes (). The achiral symmetric substrates are readily available from simple palladium(0)-catalyzed alkylations of 1,3-diketones with butadiene monoepoxide followed by oxidation. In this manner, substitution in the 2-position can be varied and the α,β-unsaturated aldehyde is easily appended.
